Organism: Homo sapiens

Regulation collected from pathway and interaction resources:
- AXL (Tyrosine-protein kinase receptor UFO) acts on [this gene product] [Cellinker, Wojtowicz2020; PMID 32822567]
- CD99 (CD99 antigen) acts on [this gene product] [CellChatDB, CellPhoneDB, CellTalkDB, ICELLNET, LRdb, connectomeDB2020; PMID 18234675]
- FCAMR (High affinity immunoglobulin alpha and immunoglobulin mu Fc receptor) acts on [this gene product] [Cellinker, Wojtowicz2020; PMID 32822567]
- FCGR1A (High affinity immunoglobulin gamma Fc receptor I) acts on [this gene product] [Cellinker, Wojtowicz2020; PMID 32822567]
- MXRA5 (Matrix-remodeling-associated protein 5) acts on [this gene product] [Cellinker, Wojtowicz2020; PMID 32822567]
- Binding partners, no direction known: FCAR [HPRD, NetPath; PMID 15085135]; NPDC1 [HINT, IntAct; PMID 22396535, 30388101]; PTPN6 [HPRD, InnateDB, Lit-BM-17, MPPI, SPIKE; PMID 10660620, 10903717, 11171044, 11328818, 17145710]

Intercellular roles and location: adhesion, cell adhesion, cell surface, extracellular, intracellular, ligand, plasma membrane, plasma membrane transmembrane, receptor, secreted, transmembrane, transmembrane predicted
NetPath pathways: Receptor activator of nuclear factor kappa-B ligand (RANKL)

Target: PILRA
Identifier: Q9UKJ1
Protein name: Paired immunoglobulin-like type 2 receptor alpha